Reaction: H2O + 2,3,4,5-Tetrahydropyridine-2-carboxylate <-> L-2-Aminoadipate 6-semialdehyde (SABIO-RK)